MNXR196835: reaction in the MetaNetX namespace

Reaction: CO2 (MNXM13) + 2-demethylmenaquinol-6 (MNXM8527) = 6-carboxydemethylmenaquinol-6 (MNXM1559547) + H(+) (MNXM1)
Mass and charge balanced.
EC numbers: 4.1.1.M24

The same reaction in each source database:
- MetaCyc RXN-14909: 6-carboxydemethylmenaquinol-6 + H+ => demethylmenaquinol-6 + CO2
